Pathway figure: Duo/Cdc42 pathways
Paper: Abnormalities of the Duo/Rac-1/PAK1 Pathway Drive Myosin Light Chain Phosphorylation in Frontal Cortex in Schizophrenia. María D. Rubio, et al. Biol Psychiatry. ;71(10):906-914. PMC3334466, F1
Possible Homo sapiens genes, matched automatically to the figure's text: CDC42, PAK1, LIMK1

Caption: Duo/Cdc42 pathways. NMDA receptor activity drives calcium influx into the dendritic spine, which in turn activates CAMKII which can phosphorylate Duo. Activated Duo drives Rac-1 mediated phosphorylation of PAK1. Cdc42 activity also results in PAK1 phosphorylation in a Rac-1 independent pathway. Activated PAK1 has opposite effects on different downstream pathways: it inhibits MLCK in turn decreasing phosphorylation of MLC, but also activates LIMK which inhibits cofilin, an actin depolymerizing agent. CAMKII: Calcium/calmodulin dependent kinase II, Rac-1: Ras-related C3 botulinum toxin substrate 1, Cdc42: cell division cycle 42. PAK1: p-21 activated kinase 1, MLCK: myosin light chain kinase, MLC: regulatory myosin light chain. LIMK1: LIM domain kinase.
